Pathway figure: The photorespiratory pathway in photosynthetic plants cells
Paper: Drought stress and reactive oxygen species. Maria Helena Cruz de Carvalho. Plant Signal Behav. 2008 Mar;3(3):156-165. PMC2634109, F1

Caption: The photorespiratory pathway in photosynthetic plants cells. This cycle involves the oxygenation of RuBP in the chloroplast (1), the formation of H2O2 in the peroxisomes (2) and the conversion of glycine to serine in the mitochondria (3). RuBP, ribulose-1,5-bisphosphate.
